Type: chemical
Organism: Homo sapiens

Targets:
- [this chemical] down-regulates the activity of HDAC1 by chemical inhibition. PMID 17868033, PMID 20139990
- [this chemical] down-regulates HDAC1 by chemical inhibition. PMID 17891169
- [this chemical] down-regulates the activity of HDAC2 by chemical inhibition. PMID 17868033, PMID 20139990
- [this chemical] down-regulates the activity of HDAC3 by chemical inhibition. PMID 20139990, PMID 17868033
- [this chemical] down-regulates the activity of HDAC4 by chemical inhibition. PMID 20139990, PMID 17868033
- [this chemical] down-regulates the activity of HDAC5 by chemical inhibition. PMID 20139990
- [this chemical] down-regulates the activity of HDAC6 by chemical inhibition. PMID 20139990, PMID 17868033
- [this chemical] down-regulates the activity of HDAC7 by chemical inhibition. PMID 20139990, PMID 17868033
- [this chemical] down-regulates the activity of HDAC8 by chemical inhibition. PMID 20139990
- [this chemical] down-regulates the activity of HDAC9 by chemical inhibition. PMID 20139990

Regulator: N-[4-[(hydroxyamino)-oxomethyl]phenyl]carbamic acid [6-(diethylaminomethyl)-2-naphthalenyl]methyl ester
Identifier: CHEBI:94187